Curated model of A. baumannii ATCC 19606 (BioModels MODEL2406250008): PRO transport
Organism: Acinetobacter baumannii ATCC 19606 = CIP 70.34 = JCM 6841
2 reactions and 2 genes.

reaction | equation | compartment | EC | gene rule | PMID
Proline ABC transporter | External L-Proline [extracellular] + ATP [cytoplasm] -> L-Proline [cytoplasm] + ADP [cytoplasm] + Orthophosphate [cytoplasm] | several | - | PROKKA_03277 and PROKKA_03274 | -
L-Proline:sodium symporter | External L-Proline [extracellular] + External Sodium cation [extracellular] -> L-Proline [cytoplasm] + Sodium cation [cytoplasm] | several | - | - | -

Genes: PROKKA_03277, PROKKA_03274